MOCO_RNA_motif regulon
Geobacter sp. M21, RegPrecise 3

Biological process: Molybdopterin biosynthesis; Tungsten homeostasis; Molybdenum homeostasis
Effector: Molybdenum
Regulator family: RF01055
Regulog: MOCO_RNA_motif - Desulfuromonadales
Regulator type: RNA regulatory element
Size: 7 genes in 3 operons
Method: comparative genomics reconstruction; positions are relative to the first gene's start codon

Regulated operons:
- aor. Element: GGTTTTTGAATCTCC... at -153 (score 59.1). Genes: aor (GM21_2933): Tungsten-containing aldehyde ferredoxin oxidoreductase (EC 1.2.7.5).
- GM21_1608-aor-COG0437. Element: GAAAAATCAGTCTCC... at -290 (score 72.2). Genes: GM21_1608: hypothetical protein; aor (GM21_1609): Tungsten-containing aldehyde ferredoxin oxidoreductase (EC 1.2.7.5); COG0437 (GM21_1610): Fe-S-cluster-containing hydrogenase components.
- moeA-moaC-moaB. Element: TTAAGCAAATAGTCT... at -196 (score 73.8). Genes: moeA (GM21_1950): Molybdopterin biosynthesis protein MoeA; moaC (GM21_1949): Molybdenum cofactor biosynthesis protein MoaC; moaB (GM21_1948): Molybdenum cofactor biosynthesis protein MoaB.
